MNXR178160: Lathosterol 5-desaturase

Reaction: 7-dehydrocholesterol + H2O2 = O2 + lathosterol
Mass and charge balanced.
Compounds:
- 7-dehydrocholesterol (MNXM730454; chebi:17759), C27H44O, charge 0, SMILES CC(C)CCC[C@@H](C)[C@H]1CC[C@H]2C3=CC=C4C[C@@H](O)CC[C@]4(C)[C@H]3CC[C@]12C
- H2O2 (MNXM732620; chebi:16240), H2O2, charge 0, SMILES [H]OO[H]
- O2 (MNXM735438; chebi:15379), O2, charge 0, SMILES O=O
- lathosterol (MNXM810; chebi:17168), C27H46O, charge 0, SMILES CC(C)CCC[C@@H](C)[C@H]1CC[C@H]2C3=CC[C@H]4C[C@@H](O)CC[C@]4(C)[C@H]3CC[C@]12C
EC numbers: 1.14.21.6 (Transferred entry: 1.14.19.20)

The same reaction in each source database:
- ModelSEED rxn27971 (Lathosterol 5-desaturase; LATHOSTEROL-OXIDASE-RXN.c; Lathosterol oxidase; delta-7-sterol 5-desaturase; delta-7-sterol delta-5-dehydrogenase): O2 + Lathosterol = H2O2 + Provitamin D3
